Possible Homo sapiens genes, matched automatically to the figure's text: HFM1, PDZK1, SPEF1, ERVK-9, ERVK-11, ERVK-19

Caption: Model for the primosome activity and initiation of lagging strand DNA synthesis. The T4 replication complex is composed of eight proteins that interact to synthesize DNA. Helicase (gp41) and primase (gp61) form stacked rings that encircle the lagging DNA strand. The helicase unwinds duplex DNA ahead of the leading strand polymerase (gp43) while the primase synthesizes pentaribonucleotide primers for use by the lagging strand polymerase. Initiation of lagging strand synthesis begins with the synthesis of a primer by the primase while the helicase continues to unwind the DNA duplex. To accommodate primer synthesis in the opposing direction of helicase unwinding one or more primase subunits may dissociate from the primosome complex with the newly synthesized primer (primosome disassembly model) or the primase may remain with the replisome creating a second loop of DNA from the excess DNA unwound by the helicase during primer synthesis (DNA looping model). In either pathway, the clamp loader then loads a clamp onto the RNA primer causing the lagging strand polymerase to release the lagging strand template and recycle to the new clamp-loaded RNA primer. Okazaki fragments are derived from operation of both the collision and signaling mechanisms for lagging strand polymerase recycling.
Paper: Coupling DNA unwinding activity with primer synthesis in the bacteriophage T4 primosome. Maria Manosas, et al. Nat Chem Biol. 2009 Dec;5(12):904-912. PMC2784132, F6
Pathway figure: Model for the primosome activity and initiation of lagging strand DNA synthesis
